Ligand: Klra6
Organism: Mus musculus
Protein name: Killer cell lectin-like receptor 6

Receptors in cell-cell communication lists:
- H2-K1|H2-D1|H2-Q4|H2-Q7|H2-Q10: listed by Baccin 2020; membrane ligand; curators' verdict: correct; KEGG map 04650